UNK (Homo sapiens): relations recorded in Comparative Toxicogenomics Database
This database curates links between chemicals and genes. Its gene-to-gene pairs are inferred by rule, often only because both genes are linked to the same chemical, so the cited papers may not show a direct effect.

UNK has its expression controlled by NOG [PMID 27188386].
UNK has its state changed by OGA.
UNK is affected by 17beta-estradiol [PMID 22574217]; 2-methylcholine [PMID 21179406]; 5-aza-2'-deoxycytidine [PMID 21095227]; CGP 52608 [PMID 28238834]; Delta(9)-tetrahydrocannabinol [PMID 29691375]; FR900359 [PMID 37730182]; N(alpha)-methyl-L-tryptophan [PMID 31054353]; benzo[a]pyrene [PMID 27901495]; butanal [PMID 26079696]; caffeine [PMID 35688186]; cyclosporin A [PMID 27989131]; dorsomorphin [PMID 27188386]; entinostat [PMID 27188386]; enzyme inhibitor [PMID 23301498]; methyl methanesulfonate [PMID 23649840]; paracetamol [PMID 22230336]; ribonucleotide; sunitinib [PMID 31533062]; valproic acid [PMID 23179753, 26272509, 27188386, 28001369, 29154799]; vorinostat [PMID 27188386].
UNK is in a complex with RORA.